Polysialic acid acetylated at O-9
KEGG compound C08721

[Reactions]
- Acetyl-CoA + alpha-2,8-Linked polymer of sialic acid <=> CoA + Polysialic acid acetylated at O-9 (R07249, EC 2.3.1.136)
